MNXR205365: reaction in the MetaNetX namespace

Reaction: malonyl-CoA + (11Z,14Z)-eicosadienoyl-CoA = CO2 + 3-Oxodocasa-Cis,Cis-13,16-Dienoyl Coenzyme A + CoA
Not balanced or not checked.
Compounds:
- malonyl-CoA (MNXM1106093; chebi:57384), C24H33N7O19P3S, charge -5, SMILES CC(C)(COP(=O)([O-])OP(=O)([O-])OC[C@H]1O[C@@H](N2C=NC3=C2N=CN=C3N)[C@H](O)[C@@H]1OP(=O)([O-])[O-])[C@@H](O)C(=O)NCCC(=O)NCCSC(=O)CC(=O)[O-]
- (11Z,14Z)-eicosadienoyl-CoA (MNXM1371294; chebi:76410), C41H66N7O17P3S, charge -4, SMILES CCCCC/C=C\C/C=C\CCCCCCCCCC(=O)SCCNC(=O)CCNC(=O)[C@H](O)C(C)(C)COP(=O)([O-])OP(=O)([O-])OC[C@H]1O[C@@H](N2C=NC3=C2N=CN=C3N)[C@H](O)[C@@H]1OP(=O)([O-])[O-]
- CO2 (MNXM13; chebi:16526), CO2, charge 0, SMILES O=C=O
- 3-Oxodocasa-Cis,Cis-13,16-Dienoyl Coenzyme A (MNXM1560525; vmhM:M00860), C43H74N7O18P3S, charge -4, SMILES CCCCCCCCCCCCCCCCCCCC(O)CC(=O)SCCN=C([O-])CCN=C([O-])C(O)C(C)(C)COP(=O)(O)OP(=O)(O)OCC1OC(N2C=NC3=C(N)N=CN=C32)C(O)C1OP(=O)([O-])[O-]
- CoA (MNXM727276; chebi:57287), C21H32N7O16P3S, charge -4, SMILES CC(C)(COP(=O)([O-])OP(=O)([O-])OC[C@H]1O[C@@H](N2C=NC3=C2N=CN=C3N)[C@H](O)[C@@H]1OP(=O)([O-])[O-])[C@@H](O)C(=O)NCCC(=O)NCCS

The same reaction in each source database:
- VMH HMR_2433: h + Malonyl-CoA + cis,cis-11,14-eicosadienoyl-CoA => Carbon dioxide + Coenzyme A + 3-Oxodocasa-Cis,Cis-13,16-Dienoyl Coenzyme A
